A biochemical reaction

Equation
3-Hydroxy-2-methylpyridine-4,5-dicarboxylate + NADH + H+ <=> 2-Methyl-3-hydroxy-5-formylpyridine-4-carboxylate + H2O + NAD+

Compounds
* H2O (C00001, H2O)
* NAD+ (C00003, C21H28N7O14P2)
* NADH (C00004, C21H29N7O14P2)
* H+ (C00080, H)
* 3-Hydroxy-2-methylpyridine-4,5-dicarboxylate (C04604, C8H7NO5)
* 2-Methyl-3-hydroxy-5-formylpyridine-4-carboxylate (C06050, C8H7NO4)

Substrate-product pairs
* 3-Hydroxy-2-methylpyridine-4,5-dicarboxylate / 2-Methyl-3-hydroxy-5-formylpyridine-4-carboxylate (RC00075)

Pathways
* Vitamin B6 metabolism (map00750)
* Microbial metabolism in diverse environments (map01120)

This reaction is 5-formyl-3-hydroxy-2-methylpyridine-4-carboxylate:NAD+ 5-oxidoreductase.
KEGG reaction R04524

Enzymes
* 5-formyl-3-hydroxy-2-methylpyridine 4-carboxylic acid 5-dehydrogenase (EC 1.2.1.100)

Orthologs
* 5-formyl-3-hydroxy-2-methylpyridine 4-carboxylic acid 5-dehydrogenase (K18612)

Cross-references
* RHEA: 19696
